Pathway figure: Prognostic and immune infiltration signatures of proteasome 26S subunit, non-ATPase (PSMD) family genes in breast cancer patients
Paper: Prognostic and immune infiltration signatures of proteasome 26S subunit, non-ATPase (PSMD) family genes in breast cancer patients. Do Thi Minh Xuan, et al. Aging (Albany NY). 2021 Nov 30;13(22):24882-24913. PMC8660617, F15
Possible Homo sapiens genes, matched automatically to the figure's text: APC, ATR, ATM, RAN, COPD, MIF, MAPK14, MAPK12, MAPK1, PARN, BORA, UBE2C

Caption: Cell cycle-related networks correlated with the 26S proteasome delta subunit, non-ATPase 14 (PSMD14) family gene in breast cancer (BRCA). MetaCore pathway analysis of biological processes revealed that pathways related to "DNA damage_ATMATR regulation of G2M checkpoint cytoplasmic signaling" were significantly associated with BRCA development.
